Curated chemical-gene interactions, Comparative Toxicogenomics Database
Organism: Mus musculus

Interactions in context:
- [BRCA1 gene mutant form results in increased susceptibility to Ethanol] which results in increased abundance of the compound (PMID 26629949)
- HRAS protein mutant form results in increased abundance of the compound (PMID 27517622)
- PRDX1 protein inhibits the reaction [HRAS protein mutant form results in increased abundance of the compound] (PMID 27517622)

Effects on cell and tissue processes:
- [Ethylnitrosourea results in increased cellular response to DNA damage stimulus] which results in increased abundance of the compound, in Bone Marrow Cells (PMID 32512035)
- [Isoniazid results in increased cellular response to DNA damage stimulus] which results in increased abundance of the compound, in Oocytes (PMID 33771660)
- [Particulate Matter results in increased cellular response to DNA damage stimulus] which results in increased abundance of the compound, in Lung (PMID 22355787)
- [sulforaphane results in decreased cellular response to DNA damage stimulus] which results in decreased abundance of the compound, in Lung (PMID 33741493)
- [[lead acetate results in increased abundance of Lead] which results in increased cellular response to oxidative stress] which results in increased abundance of the compound, in Hippocampus (PMID 32058320)
- Acetylcysteine inhibits the reaction [[[bisphenol A co-treated with Dietary Fats co-treated with Cholesterol co-treated with Cholic Acid] affects deoxyguanosine biosynthetic process] which results in increased abundance of the compound], in Liver (PMID 35622622)
- [[bisphenol A co-treated with Dietary Fats co-treated with Cholesterol co-treated with Cholic Acid] affects deoxyguanosine biosynthetic process] which results in increased abundance of the compound, in Liver (PMID 35622622)
- [Acetaminophen results in increased detection of oxidative stress] which results in increased abundance of the compound, in Liver (PMID 34390818)
- Acetylcysteine inhibits the reaction [[[Iron-Dextran Complex results in increased abundance of Iron] which results in increased detection of oxidative stress] which results in increased abundance of the compound], in Osteocytes (PMID 38971422)
- [Aflatoxin B1 results in increased detection of oxidative stress] which results in increased abundance of the compound, in Testis (PMID 33421461)
- CAT protein affects the reaction [[Acetaminophen results in increased detection of oxidative stress] which results in increased abundance of the compound], in Liver (PMID 34390818)
- Deferoxamine inhibits the reaction [[[Iron-Dextran Complex results in increased abundance of Iron] which results in increased detection of oxidative stress] which results in increased abundance of the compound], in Osteocytes (PMID 38971422)
- [[Dietary Fats affects the susceptibility to SIRT6 protein] which affects detection of oxidative stress] which affects the abundance of the compound, in Heart (PMID 35798905)
- [Dinitrochlorobenzene results in increased detection of oxidative stress] which results in increased abundance of the compound, in Skin (PMID 34651546)
- [Doxorubicin results in increased detection of oxidative stress] which results in increased abundance of the compound, in Myocardium (PMID 36764612)
- GSK2795039 inhibits the reaction [[Doxorubicin results in increased detection of oxidative stress] which results in increased abundance of the compound], in Myocardium (PMID 36764612)
- [[Iron-Dextran Complex results in increased abundance of Iron] which results in increased detection of oxidative stress] which results in increased abundance of the compound, in Osteocytes (PMID 38971422)
- [Silicon Dioxide results in increased detection of oxidative stress] which results in increased abundance of the compound, in Cerebellum (PMID 39362619)
- sulforaphane inhibits the reaction [[Dinitrochlorobenzene results in increased detection of oxidative stress] which results in increased abundance of the compound], in Skin (PMID 34651546)
- [Diethylnitrosamine results in increased DNA catabolic process] which results in increased abundance of the compound, in Liver (PMID 36037915)
- mitoquinone inhibits the reaction [[Diethylnitrosamine results in increased DNA catabolic process] which results in increased abundance of the compound], in Liver (PMID 36037915)
- [bisphenol A results in increased DNA catabolic process, endonucleolytic] which results in increased abundance of the compound, in Colon (PMID 36633214)
- Melatonin inhibits the reaction [[bisphenol A results in increased DNA catabolic process, endonucleolytic] which results in increased abundance of the compound], in Colon (PMID 36633214)
- [lanthanum chloride affects DNA metabolic process] which results in increased abundance of the compound, in Testis (PMID 33098623)
- 2-chloro-5-nitrobenzanilide inhibits the reaction [[LEPR protein affects DNA modification] which affects the abundance of the compound], in Testis (PMID 35472412)
- 2-((dimethylamino)methyl)-9-hydroxythieno(2,3-c)isoquinolin-5(4H)-one inhibits the reaction [[Bleomycin results in increased DNA modification] which results in increased abundance of the compound], in Lung, Epithelium (PMID 27704718)
- Acetylcysteine inhibits the reaction [[[Air Pollutants results in increased abundance of Particulate Matter] which results in increased DNA modification] which results in increased abundance of the compound], in Lung (PMID 29753072)
- Acetylcysteine inhibits the reaction [PRKAA2 protein affects the reaction [[[Air Pollutants results in increased abundance of Particulate Matter] which results in increased DNA modification] which results in increased abundance of the compound]], in Lung (PMID 29753072)
- [[Air Pollutants results in increased abundance of Particulate Matter] which results in increased DNA modification] which results in increased abundance of the compound, in Lung (PMID 29753072)
- [[Air Pollutants results in increased abundance of Particulate Matter] which results in increased DNA modification] which results in increased abundance of the compound, in Heart (PMID 29753072)
- AKT1 protein affects the reaction [AKT activator SC79 inhibits the reaction [[Dibutyl Phthalate results in increased DNA modification] which results in increased abundance of the compound]], in Spermatocytes, Cell Line, Transformed (PMID 30952838)
- AKT activator SC79 inhibits the reaction [[Dibutyl Phthalate results in increased DNA modification] which results in increased abundance of the compound], in Spermatocytes, Cell Line, Transformed (PMID 30952838)
- AKT activator SC79 inhibits the reaction [[Dibutyl Phthalate results in increased DNA modification] which results in increased abundance of the compound], in Testis (PMID 30952838)
- [[arsenite co-treated with Tobacco Smoke Pollution] results in increased DNA modification] which results in increased abundance of the compound, in Plasma (PMID 22572560)
- bafilomycin A1 inhibits the reaction [Resveratrol inhibits the reaction [[Streptozocin results in increased DNA modification] which results in increased abundance of the compound]], in Heart (PMID 24889822)
- [bisphenol A diglycidyl ether results in increased DNA modification] which results in increased abundance of the compound, in Germ Cells (PMID 36464114)
- [bisphenol AF results in increased DNA modification] which results in increased abundance of the compound, in Germ Cells (PMID 36464114)
- [Bleomycin results in increased DNA modification] which results in increased abundance of the compound, in Lung, Epithelium (PMID 27704718)
- [Cadmium Chloride results in increased DNA modification] which results in increased abundance of the compound, in Neural Stem Cells, Cell Line, Tumor (PMID 25111876)
- coagulin-L inhibits the reaction [[Lipopolysaccharides results in increased DNA modification] which results in increased abundance of the compound], in Liver (PMID 27568862)
- Curcumin inhibits the reaction [[deoxynivalenol results in increased DNA modification] which results in increased abundance of the compound], in Jejunum (PMID 35817260)
- [deoxynivalenol results in increased DNA modification] which results in increased abundance of the compound, in Jejunum (PMID 35817260)
- [Dibutyl Phthalate results in increased DNA modification] which results in increased abundance of the compound, in Spermatocytes, Cell Line, Transformed (PMID 30952838)
- [Dibutyl Phthalate results in increased DNA modification] which results in increased abundance of the compound, in Testis (PMID 30952838)
- [Dinitrochlorobenzene results in increased DNA modification] which results in increased abundance of the compound, in Skin (PMID 34651546)
- empagliflozin inhibits the reaction [[Sorafenib results in increased DNA modification] which results in increased abundance of the compound], in Heart (PMID 38884142)
- [[Formaldehyde co-treated with Benzene] results in increased DNA modification] which results in increased abundance of the compound, in Granulocyte-Macrophage Progenitor Cells (PMID 28373009)
- [lanthanum chloride results in increased DNA modification] which results in increased abundance of the compound, in Lung (PMID 24142884)
- [lanthanum chloride results in increased DNA modification] which results in increased abundance of the compound, in Testis (PMID 33098623)
- [lanthanum oxide results in increased DNA modification] which results in increased abundance of the compound, in Testis (PMID 32741894)
- leonurine inhibits the reaction [[lipopolysaccharide, E coli O55-B5 results in increased DNA modification] which results in increased abundance of the compound], in Myocardium (PMID 31005592)
- [LEPR protein affects DNA modification] which affects the abundance of the compound, in Testis (PMID 35472412)
- [lipopolysaccharide, E coli O55-B5 results in increased DNA modification] which results in increased abundance of the compound, in Myocardium (PMID 31005592)
- [Lipopolysaccharides results in increased DNA modification] which results in increased abundance of the compound, in Liver (PMID 27568862)
- [Mechlorethamine results in increased DNA modification] which results in increased abundance of the compound, in Skin (PMID 25891025)
- MK 2206 inhibits the reaction [AKT activator SC79 inhibits the reaction [[Dibutyl Phthalate results in increased DNA modification] which results in increased abundance of the compound]], in Spermatocytes, Cell Line, Transformed (PMID 30952838)
- MK 2206 inhibits the reaction [AKT activator SC79 inhibits the reaction [[Dibutyl Phthalate results in increased DNA modification] which results in increased abundance of the compound]], in Testis (PMID 30952838)
- [Particulate Matter results in increased DNA modification] which results in increased abundance of the compound, in Serum (PMID 37782690)
- [potassium bromate results in increased DNA modification] which results in increased abundance of the compound, in Germ Cells (PMID 36464114)
- PRKAA2 protein affects the reaction [[[Air Pollutants results in increased abundance of Particulate Matter] which results in increased DNA modification] which results in increased abundance of the compound], in Lung (PMID 29753072)
- PRKAA2 protein affects the reaction [[[Air Pollutants results in increased abundance of Particulate Matter] which results in increased DNA modification] which results in increased abundance of the compound], in Heart (PMID 29753072)
- Resveratrol inhibits the reaction [[Streptozocin results in increased DNA modification] which results in increased abundance of the compound], in Heart (PMID 24889822)
- [Rotenone results in increased DNA modification] which results in increased abundance of the compound, in Retinal Ganglion Cells (PMID 36400285)
- [[sodium arsenite results in increased abundance of Arsenic] which results in increased DNA modification] which results in increased abundance of the compound, in Urine (PMID 36689145)
- [sodium arsenite results in increased DNA modification] which results in increased abundance of the compound, in Liver (PMID 25367288)
- [Sorafenib results in increased DNA modification] which results in increased abundance of the compound, in Heart (PMID 38884142)
- [Streptozocin results in increased DNA modification] which results in increased abundance of the compound, in Heart (PMID 24889822)
- sulforaphane inhibits the reaction [[Dinitrochlorobenzene results in increased DNA modification] which results in increased abundance of the compound], in Skin (PMID 34651546)

Compound: 8-Hydroxy-2'-Deoxyguanosine (MeSH D000080242)
